Relations of Homo sapiens MAPK8 in Comparative Toxicogenomics Database, through Pathway Commons
This database curates links between chemicals and genes. Its gene-to-gene pairs are inferred by rule, often only because both genes are linked to the same chemical, so the cited papers may not show a direct effect.

MAPK8 changes the state of AKT1 [PMID 13678960, 15996891, 16303314, 20534739, 23255093]; BCL2 [PMID 9312139, 9563469, 9735392, 9738012, 10567572, 10669763 and 42 more]; BCL2L1 [PMID 10617621, 12633850, 17369848, 18281123, 18794113, 18974096 and 13 more]; BID [PMID 20534739, 25077544, 25326334]; CASP3 [PMID 20534739, 28185768]; CASP8 [PMID 28185768]; CASP9 [PMID 28185768]; CXCL8 [PMID 22171160]; EZH2 [PMID 23255093]; H3-4 [PMID 16179969]; IL6 [PMID 22171160]; JUN [PMID 1496019, 1922387, 7600582, 7652575, 7737130, 7744008 and 198 more]; MAPK1 [PMID 20799280]; MAPK3 [PMID 20799280]; MAPK9 [PMID 20799280]; NFKBIA [PMID 22171160]; PARP1 [PMID 10075725, 16407847]; PTK2 [PMID 10075725, 20534739, 20799280]; RB1 [PMID 21726611]; STAT3 [PMID 7543024, 9153303, 9305919, 10521505, 10542198, 10660304 and 184 more]; TP53 [PMID 8327466, 10202145, 10570149, 10581258, 10656795, 10673500 and 119 more].
MAPK8 controls expression of BACE1 [PMID 19196431]; BAG3 [PMID 22020323]; BAX [PMID 15936998, 24680927, 28185768]; BCL2 [PMID 19540902, 24680927, 28185768]; BCL2L1 [PMID 19540902]; BID [PMID 28185768]; CCNB1 [PMID 30885713]; CCND1 [PMID 21726611]; CDC25C [PMID 16179969]; CDK1 [PMID 30885713]; CDK4 [PMID 21726611]; CDKN1A [PMID 18316600, 22183962, 23715767]; DDIT4 [PMID 30885713]; ELK1 [PMID 21642427]; FAS [PMID 24680927]; FASLG [PMID 24680927]; HMOX1 [PMID 26291278, 26385185]; MAD2L1 [PMID 30885713]; MUC5AC [PMID 25177032]; PRF1 [PMID 20082299]; PTEN [PMID 20534739]; RUNX2 [PMID 32198086].
MAPK8 has its expression controlled by CDKN1A [PMID 17292881]; ERN1 [PMID 22543052]; FN1; HOTAIRM1 [PMID 36066426]; HSPA5 [PMID 19017364]; INS; NOG [PMID 27188386]; PRKCB [PMID 36066426]; TNF.
MAPK8 has its state changed by ABCC10 [PMID 11160861, 19841739]; AKR1B1; APP [PMID 8878481, 9362518, 10318845, 10748139, 11279271, 11389443 and 19 more]; AQP7 [PMID 11972053, 32406909]; AQP9 [PMID 11972053, 19341753, 32406909]; AS3MT [PMID 28537708, 32406909]; ATG5 [PMID 33609687]; CAT [PMID 24488945, 35872226]; CBR1 [PMID 25818598]; CNR2 [PMID 30504240]; CTSL [PMID 23968587, 32406909]; CYP2C8 [PMID 31629065]; CYP3A4 [PMID 31629065]; DUSP1 [PMID 21911040, 22171160]; EGF [PMID 1313189, 7523573, 8878481, 9362518, 10200443, 10318845 and 29 more]; F2 [PMID 19944065]; GSTA1 [PMID 16890185]; GSTO1 [PMID 16930657, 32406909]; HBEGF; HGF [PMID 9487126, 10618718, 11146548, 15757900, 31313457]; IAPP; IFNG; IGBP1 [PMID 29984889]; IL1B; IL24 [PMID 15580305].
MAPK8 has its state changed by KLF5 [PMID 32173973]; KRAS [PMID 24576621]; LY96 [PMID 28063877]; MAP2K7 [PMID 7839144, 8137421, 8878481, 9162092, 9312068, 9362518 and 250 more]; MAP3K20 [PMID 15737997]; MAPK9 [PMID 20799280]; MFN2 [PMID 28215578]; MIF; NFKB1 [PMID 22171160]; NR1H4 [PMID 25496033]; OSM; PNP [PMID 12928150, 19248796, 32406909]; S100A4; SLCO1B1 [PMID 16479312, 32406909]; SOD3 [PMID 25496033]; TFF1 [PMID 21420390]; TLR2 [PMID 21112663, 30935901]; TLR4 [PMID 30935901]; TLR6 [PMID 30935901]; TNF; TP53 [PMID 12221076, 20727180]; TRAF2 [PMID 8878481, 9362518, 10318845, 10748139, 11279271, 11389443 and 20 more]; TXN [PMID 20812253].
MAPK8 is affected by (+)-pilocarpine [PMID 19927300]; (+)-taxifolin [PMID 12044887]; (-)-anisomycin [PMID 12902192, 12967334, 15737997, 15772366, 15961565, 16038797 and 3 more]; (-)-citrinin [PMID 19361540]; (-)-epigallocatechin 3-gallate [PMID 15705601, 19944065, 31252129, 35218280]; (R,R,R)-alpha-tocopherol [PMID 12684028, 14645110, 20686688]; (S)-colchicine [PMID 12221076]; (S)-naringenin [PMID 27838343]; 1,1,1-Trichloro-2-(o-chlorophenyl)-2-(p-chlorophenyl)ethane [PMID 20678559]; 1,4-phenylenediamine [PMID 23172806]; 1,8-cineole [PMID 23872422]; 1-chloro-2,4-dinitrobenzene [PMID 18495191]; 1-fluoro-2,4-dinitrobenzene [PMID 27129696]; 1-nitropyrene [PMID 17240030, 37993079]; 17beta-estradiol [PMID 16029874]; 2''-galloylhyperin [PMID 28213291]; 2,2',4,4'-Tetrabromodiphenyl ether [PMID 22543052]; 2,3,7,8-tetrachlorodibenzodioxine [PMID 16619036, 20181658, 24469321]; 2-(2-amino-3-methoxyphenyl)chromen-4-one [PMID 15531749]; 3',5'-cyclic GMP [PMID 11051267]; 3,3',5,5'-tetrabromobisphenol A [PMID 16198432, 30766661]; 3-methylcholanthrene [PMID 16619036]; 4-hydroxynon-2-enal [PMID 11488593, 12684028, 15064094, 16322078, 17263905, 24825450]; 4-hydroxyphenyl retinamide [PMID 15580305, 16407847]; 4-phenylbutyric acid [PMID 31364909].
MAPK8 is affected by 5-aza-2'-deoxycytidine [PMID 36066426]; 5-chloro-7-iodoquinolin-8-ol [PMID 16648635]; ADP; AKB48 [PMID 30550854]; Antimony trioxide [PMID 16112521]; Arsenic [PMID 14633691, 15210857, 35031324]; Arsenic Trioxide [PMID 11304686, 12296996, 12931215, 14610070, 14701702, 15580305 and 16 more]; BAPTA [PMID 19927300]; BKM120 [PMID 24576621]; Benzo[a]pyrene-7,8-diol [PMID 15698582, 22053912]; Calcimycin [PMID 21331654]; Chitosamine [PMID 18080321, 19626664, 20307528]; Copper [PMID 16648635, 23793354, 24690739, 30911355]; D-glucitol [PMID 24184208]; D-mannitol [PMID 10910949]; DDT [PMID 14604893]; Di-n-octyl phthalate [PMID 34822940]; Diallyl sulfide [PMID 17647244]; Dictamnine [PMID 30266538]; Dithiothreitol [PMID 10644709]; Evodiamine [PMID 23774672]; Fulvic acid [PMID 21331654, 25888188]; GW 4064 [PMID 25496033]; Glucosamine [PMID 18080321, 19626664, 20307528]; Glucose [PMID 14505347, 19861503, 34801538, 36928891].
MAPK8 is affected by Glyphosate [PMID 31874349]; Goe 6976 [PMID 28087840]; Isoliensinine [PMID 26219228]; KT 5823 [PMID 35122928]; L-BMAA [PMID 27748814]; L-ascorbic acid [PMID 20206247, 24488945]; L-methionine [PMID 11880182]; LY294002 [PMID 21420390, 26385185]; Licochalcone A [PMID 30055311, 30187994]; Licochalcone B [PMID 35948134]; Longikaurin A [PMID 28801140]; ML-7 [PMID 26446980]; Malonoben [PMID 16948116]; Manganese [PMID 17045426]; N-acetyl-L-cysteine [PMID 12684028, 12902192, 15173093, 17383151, 18412143, 18728404 and 27 more]; N-acetylsphingosine [PMID 33959992]; N-formyl-L-methionyl-L-leucyl-L-phenylalanine [PMID 17377739, 17560994]; N-methyl-4-phenylpyridinium [PMID 11181820, 17240529, 25234470]; N-methyl-N'-nitro-N-nitrosoguanidine [PMID 22001597]; NORCANTHARIDIN [PMID 21266192, 29193574]; Nicotine [PMID 11592233, 20727180, 21511693]; PD 168393 [PMID 16778083]; PP2 [PMID 16872482]; Pentoxifylline [PMID 20804743]; Resveratrol [PMID 11408617, 15217905, 18089832, 18222423, 18347188, 23437203 and 1 more].
MAPK8 is affected by Rutecarpine [PMID 36928891]; S-butyl-DL-homocysteine (S,R)-sulfoximine [PMID 14701702, 16112521]; SB 203580 [PMID 13679210, 15964311, 16818652, 18089842, 18495191, 30653946 and 1 more]; SB-202190 [PMID 10910949]; Schizandrin A [PMID 35321622]; Selenium [PMID 26187450]; Silver [PMID 22342292]; TDZD-8 [PMID 24824809]; Tenofovir [PMID 27041070]; Tetrachlorobisphenol A [PMID 33582643, 36190352]; Trolox [PMID 20206247]; U-73122 [PMID 19927300]; U0126 [PMID 28087840]; Vitamin E [PMID 11522656, 19244175]; Zinc deficiency [PMID 16606632, 16648635]; acetaldehyde [PMID 19110045]; acrolein [PMID 11329622, 12487375, 15531749, 18951912, 34958888]; alpha-mangostin [PMID 28722351]; alvocidib [PMID 15039284, 15634644]; amidotrizoic acid [PMID 21036957]; amiodarone [PMID 25073960]; anethole [PMID 10871845]; anthra[1,9-cd]pyrazol-6(2H)-one [PMID 12534346, 14610070, 15322261, 15767555, 15831436, 15964311 and 44 more]; anthraquinone [PMID 19686834]; apocynin [PMID 21391979, 24967690, 26514923, 36988283].
MAPK8 is affected by aristolochic acid A [PMID 33212167]; arsenic trichloride [PMID 22696236, 24434654]; arsenite(3-) [PMID 32406909]; atrazine [PMID 22378314]; baicalein [PMID 10718847]; benzo[a]pyrene [PMID 15698582, 16041517, 18321868, 27901495, 35777681]; benzo[a]pyrene diol epoxide I [PMID 15698582, 20382639, 21501596]; benzyl isothiocyanate [PMID 31587482]; berberine [PMID 36070022]; bis(2-ethylhexyl) phthalate [PMID 30944277, 33484791, 34822940]; bisphenol A [PMID 20096755, 29275510, 30496632, 32575098, 33039870, 33221593 and 1 more]; bortezomib [PMID 12893773, 15039284, 15173093, 16985072, 18559525]; bosutinib [PMID 34519134]; bufalin [PMID 21922632]; bupropion [PMID 21354251]; butanal [PMID 26079696]; butein [PMID 35130734]; butylated hydroxyanisole [PMID 16407847]; butyric acid [PMID 28600122]; cadmium atom [PMID 15212812, 15254339, 18463101, 26187450, 26514923, 28949029 and 6 more]; cadmium dichloride [PMID 10696784, 10874044, 11958953, 15081267, 15618353, 16264267 and 19 more]; cadmium selenide [PMID 22342292]; calcitriol [PMID 12761878]; camptothecin [PMID 30885713, 31255635]; cannabidiol [PMID 32060308, 36988283].
MAPK8 is affected by cantharidic acid [PMID 29345422, 31916385]; capsaicin [PMID 9580328, 12478662, 17292493, 20619260, 21462327, 21745629 and 1 more]; capsazepine [PMID 22171160]; carbamazepine [PMID 24752500]; celecoxib [PMID 16442704]; chelator [PMID 30911355]; chloroquine [PMID 31648047]; chlorothalonil [PMID 34549778]; chromium(6+) [PMID 12902192, 17045426, 19654923, 19895865]; chrysophanol [PMID 30300626]; cinnamaldehyde [PMID 15964311, 21469739]; cisplatin [PMID 11592233, 15147517, 21214929, 25560393, 30550853, 31153982 and 5 more]; cobalt dichloride [PMID 19101624, 21925238, 22669716, 24386346, 31472278]; cordycepin [PMID 19056796, 35186504, 35732609]; crocidolite asbestos [PMID 19446018, 25757056]; curcumin [PMID 16101141, 18316600, 20727180, 31521693, 34634291]; cyclosporin A [PMID 25562108]; cypermethrin [PMID 27704156]; decabromodiphenyl ether [PMID 24834073]; delphinidin [PMID 15740068]; deoxynivalenol [PMID 18485432, 19360757, 20708668]; desferrioxamine B [PMID 20206247, 20368581]; desipramine; dexamethasone [PMID 10807665, 31181236]; diallyl disulfide [PMID 14522920, 17647244].
MAPK8 is affected by diallyl trisulfide [PMID 34848446]; dibenziodolium [PMID 21391979, 26514923, 30766661]; diclofenac [PMID 24752500]; dicoumarol [PMID 14701702, 24466103]; dicrotophos [PMID 28302478]; diethyl maleate [PMID 30261343]; dihydromyricetin [PMID 30259634]; dinophysistoxin 1 [PMID 28939011]; dioscin [PMID 29990575]; dioxygen [PMID 10780954, 12892836, 13679210, 19193634, 19196431, 30266538]; diphenhydramine [PMID 17390763]; dipyridamole [PMID 11051267]; disodium selenite [PMID 10644709, 18175754, 18728404, 34520753]; disulfiram [PMID 24690739]; dorsomorphin [PMID 27188386]; doxorubicin [PMID 15494689, 15623433, 15870702, 15880572, 15917298, 16213474 and 12 more]; edaravone [PMID 19954754]; efavirenz [PMID 21958719]; ellagic acid [PMID 15735102]; enilconazole [PMID 32201337]; entinostat [PMID 15964800, 27188386]; eriocitrin [PMID 34724282]; esculetin [PMID 16051289, 19786087]; etacrynic acid [PMID 14556662]; ethanol [PMID 19735724, 28062356, 28119953, 29044621, 32237978].
MAPK8 is affected by ethylene glycol bis(2-aminoethyl)tetraacetic acid [PMID 21544200]; febuxostat [PMID 35866629]; fenvalerate [PMID 28949029]; ferrosoferric oxide [PMID 30098274]; flubendazole [PMID 32652169]; fluorescein 5-isothiocyanate [PMID 27129696]; formononetin [PMID 34077701]; fullerene [PMID 22342292]; gallic acid [PMID 21420233]; gefitinib [PMID 20846305, 35317323, 36190352]; ginkgolide B [PMID 19464278]; ginsenoside Rg1 [PMID 24386346]; glutathione [PMID 16112521]; glycidyl methacrylate [PMID 36641056]; guggulsterone [PMID 17475222]; hesperetin [PMID 31153982]; hesperidin [PMID 19110045]; hexadecanoic acid [PMID 21134603, 21745629, 34678374, 34979142]; hexamethylene diisocyanate [PMID 27129696]; homocysteine [PMID 25888188]; hydrogen peroxide [PMID 10843682, 10910949, 11181820, 11325585, 11562448, 12215205 and 27 more]; hydrolysable tannin [PMID 15976037]; hydroquinone [PMID 23791922, 37148176]; hydroquinone O-beta-D-glucopyranoside [PMID 17103032]; hypochlorous acid [PMID 18156441].
MAPK8 is affected by iomeprol [PMID 21036957]; ionomycin [PMID 25073960]; ivermectin [PMID 32959892]; kaempferol [PMID 30499162]; ketoconazole [PMID 19631732]; kojic acid [PMID 16595896]; lead(II) chloride [PMID 24419708]; lificiguat [PMID 11051267]; linsidomine [PMID 34519134]; lipopolysaccharide [PMID 11123339, 14644621, 15050407, 15312234, 15778123, 15933225 and 43 more]; loperamide [PMID 34719826]; luteolin [PMID 10718847, 15334063, 21601631, 30133131]; lycopene [PMID 17337101]; manganese(II) chloride [PMID 19084589, 20152896, 24324973, 27913844]; masoprocol [PMID 17395008]; mebendazole [PMID 20848085]; melatonin [PMID 19012662]; menadione [PMID 12215205]; mercaptoethanol [PMID 10644709]; metformin [PMID 36764371]; methylglyoxal [PMID 25933243, 31103701]; mifepristone [PMID 10807665]; minocycline [PMID 17872917]; mitomycin C [PMID 16186332]; mono(2-ethylhexyl) phthalate [PMID 30810372].
MAPK8 is affected by mycophenolic acid [PMID 20302854, 35321622]; myricitrin [PMID 23639522]; nerolidol [PMID 35357761]; nickel sulfate [PMID 15588916, 18467339, 18495191, 19101624, 35499276]; nitrogen oxide [PMID 16041517]; nocodazole [PMID 12221076]; ochratoxin A [PMID 31154016]; okadaic acid [PMID 28939011]; oleanolic acid [PMID 26612655]; oligosaccharide [PMID 31181236]; oltipraz [PMID 33959992]; osthole [PMID 29319219]; oxidopamine [PMID 18675900, 25446857, 31176653, 33571554]; ozone [PMID 19536146]; paclitaxel [PMID 11123339, 11160861, 16051289, 19426673, 19944065]; paracetamol [PMID 17185352, 19931551, 20363829, 20423716, 20732408, 22107450 and 12 more]; paraquat [PMID 16687388, 17018646, 19080378, 19720829, 28215578, 28474156 and 2 more]; parecoxib [PMID 35917206]; parthenolide [PMID 16921510]; pentanal [PMID 26079696]; peptidoglycan [PMID 21647617]; perfluorooctane-1-sulfonic acid [PMID 20200220, 34006824, 36988283]; perifosine [PMID 15781658]; phenobarbital [PMID 19159669]; phorbol 13-acetate 12-myristate [PMID 14610070, 16838270, 19447859, 20172950, 20381601, 20599481 and 8 more].
MAPK8 is affected by phthalic anhydride [PMID 27129696]; platycodin D [PMID 20412017]; plitidepsin [PMID 18089842]; polycyclic arene [PMID 23900936]; polyphenol [PMID 31995279]; polysaccharide [PMID 15894585]; potassium chromate [PMID 10910949]; prodigiosin [PMID 31077745]; protein kinase inhibitor [PMID 26385185]; psoralen [PMID 31364909]; pterostilbene [PMID 19447859, 24154491]; puerarin [PMID 20416161, 21884717]; quercetin [PMID 10718847, 15735102, 15795422, 18377872, 19017364, 19464278 and 5 more]; quinoline [PMID 15737997]; razoxane [PMID 10487526]; reactive oxygen species [PMID 15173093, 21135414, 21391979]; resiniferatoxin [PMID 9580328]; rifampicin [PMID 31648047]; rotenone [PMID 10780954, 11181820, 14976342, 17395008, 30472438, 31648047 and 1 more]; rottlerin [PMID 15917298, 20599481]; salubrinal [PMID 20686688, 21809093]; sanguinarine [PMID 19135517]; sappanchalcone [PMID 21963806]; selenomethionine [PMID 20121705]; silibinin [PMID 16777994].
MAPK8 is affected by silicon dioxide [PMID 24844442, 26163174, 27616297, 31082419, 34653535, 35689653]; sirolimus [PMID 15767555]; sodium arsenate [PMID 12221076]; sodium arsenite [PMID 11408547, 12482858, 16973625, 17658681, 18996350, 19154403 and 14 more]; sorafenib [PMID 16985072, 30187994]; spermine [PMID 20121705]; stavudine [PMID 27041070]; streptozocin [PMID 25541468]; sucrose; sulforaphane [PMID 16201852, 25933243, 32387680]; sulindac [PMID 15713900, 17292881]; sulindac sulfide [PMID 11051267]; sulindac sulfone [PMID 11051267, 11278263, 15970671]; sunitinib [PMID 31533062]; surfactin peptide [PMID 34850538]; syringic acid [PMID 33759321]; talmapimod [PMID 16818652]; tamoxifen [PMID 14645110]; tert-butyl hydroperoxide [PMID 28063877]; tetrachloro-1,4-benzoquinone [PMID 27393035]; tetramethylpyrazine [PMID 26404762]; thimerosal [PMID 18495191, 27188386]; titanium dioxide [PMID 22342292, 23557971, 30098274]; tofacitinib [PMID 21548952]; toluene 2,4-diisocyanate [PMID 33075463].
MAPK8 is affected by tributylstannane [PMID 21626652]; tricetin [PMID 31176653]; trichostatin A [PMID 15781658, 21911040, 22723015, 26272509, 27188386, 28542535]; triclosan [PMID 34681664]; trifluoperazine [PMID 21544200]; trimellitic anhydride [PMID 27129696]; troglitazone [PMID 15064713]; trovafloxacin [PMID 33609687]; tyrphostin AG 1478 [PMID 11329622, 26514923]; urethane [PMID 28818685]; valproic acid [PMID 21427059, 23179753, 24935251, 25716160, 26272509, 27188386 and 1 more]; vanillic acid [PMID 36764371]; vincaleukoblastine [PMID 12221076]; vorinostat [PMID 12893773, 15173093, 15781658, 15964800]; withaferin A [PMID 21964475]; wortmannin [PMID 36190352]; xanthohumol [PMID 35229981]; zidovudine [PMID 27041070]; zinc sulfate [PMID 16606632]; zoledronic acid [PMID 17059425].
MAPK8 is in a complex with G3BP1; MAP3K1; MAPK9; TP53.